gamma-aminobutyrate (GABA) transaminase (4-aminobutyrate aminotransferase, UGA1, UniProt P17649)

Organism: Saccharomyces cerevisiae S288C
EC: 2.6.1.19

Reactions catalysed:
4-(Glutamylamino) butanoate + Oxoglutaric acid => L-Glutamic acid + Succinic acid semialdehyde

Function:
Required for the degradation of gamma-aminobutyric acid (GABA), which is important for utilization of GABA as nitrogen source and for oxidative stress tolerance. Deaminates GABA to succinate semialdehyde, which in turn is converted to succinate by the succinate-semialdehyde dehydrogenase UGA2. Cannot transaminate beta-alanine (BAL).